Enzyme: TSSK4 (testis specific serine kinase 4)
Species: Homo sapiens
Database: iPTMnet

Substrates (phosphorylation sites) (1):
- CREB1 (cAMP responsive element binding protein 1): S133 (HPRD); S119 (SIGNOR); S119 (UniProt); PMID 15964553, 15733869
